Possible Homo sapiens genes, matched automatically to the figure's text: HMGCR, CPT1A, FASN, FAS

Caption: Pharmacological inhibition of these metabolic choke points suppresses tumor growth and enhances therapeutic responses. The FASN inhibitor TVB-2640 (denifanstat) and ACC inhibitor ND-654 reduce lipogenesis and tumor proliferation, whereas SCD1 inhibition (A939572) decreases monounsaturated fatty acid production, sensitizing tumors to ferroptosis and improving T cell responses. The inhibition of FAO through blockade of CPT1A (etomoxir) or PPARα (GW6471) attenuates mitochondrial FA oxidation and enhances sensitivity to immunotherapy and radiotherapy. Statins, which inhibit HMGCR, suppress tumor growth and have been associated with improved patient survival. Collectively, the inhibition of these lipid metabolic pathways disrupts energy production and biosynthetic capacity while increasing susceptibility to chemotherapy, radiotherapy, ferroptosis and immune checkpoint blockade
Paper: Metabolic networks in the tumor microenvironment: roles of amino acid and lipid metabolism pathways in cancer progression and therapy. Yulseung Sung, et al. Exp Mol Med. 2026 Apr;58(4). PMC13144319, F5
Pathway figure: Therapeutic strategies involving lipids of the TME
